Pathway: protoporphyrin-IX biosynthesis
Organism: Sorangium cellulosum (strain So ce56) (Polyangium cellulosum (strain So ce56))

Class: Porphyrin-containing compound metabolism

Sub-pathway: 5-aminolevulinate from L-glutamyl-tRNA(Glu)
Step 1 of 2: Glutamyl-tRNA reductase, gene hemA (sce1624), UniProt A9FDP5, EC 1.2.1.70
  (S)-4-amino-5-oxopentanoate + tRNA(Glu) + NADP(+) = L-glutamyl-tRNA(Glu) + NADPH + H(+) [RHEA:12344]
  Function: Catalyzes the NADPH-dependent reduction of glutamyl-tRNA(Glu) to glutamate 1-semialdehyde (GSA).
  Evidence for the pathway: by sequence model
Step 2 of 2: Glutamate-1-semialdehyde 2,1-aminomutase, gene hemL (sce9167), UniProt A9GDD3, EC 5.4.3.8
  (S)-4-amino-5-oxopentanoate = 5-aminolevulinate [RHEA:14265]
  Cofactors: pyridoxal 5'-phosphate
  Location: Cytoplasm
  Evidence for the pathway: by sequence model

Sub-pathway: coproporphyrinogen-III from 5-aminolevulinate
Step 2 of 4: Porphobilinogen deaminase, gene hemC (sce1625), UniProt A9FDP9, EC 2.5.1.61
  4 porphobilinogen + H2O = hydroxymethylbilane + 4 NH4(+) [RHEA:13185]
  Cofactors: dipyrromethane
  Function: Tetrapolymerization of the monopyrrole PBG into the hydroxymethylbilane pre-uroporphyrinogen in several discrete steps.
  Evidence for the pathway: by sequence model
Step 4 of 4: Uroporphyrinogen decarboxylase, gene hemE (sce8628), UniProt A9FZW7, EC 4.1.1.37
  uroporphyrinogen III + 4 H(+) = coproporphyrinogen III + 4 CO2 [RHEA:19865]
  Location: Cytoplasm
  Function: Catalyzes the decarboxylation of four acetate groups of uroporphyrinogen-III to yield coproporphyrinogen-III.
  Evidence for the pathway: by sequence model
